holo-[peptidyl-carrier protein] (cpd42145) in ModelSEED biochemistry

Formed in:
- CoA + apo-[peptidyl-carrier protein] <=> Adenosine 3-5-bisphosphate + H+ + holo-[peptidyl-carrier protein] (rxn52235)
- aculene D + L-prolyl-[peptidyl-carrier protein] <=> aculene B + holo-[peptidyl-carrier protein] (rxn55789)
- aculene C + L-prolyl-[peptidyl-carrier protein] <=> aculene A + holo-[peptidyl-carrier protein] (rxn55790)
Consumed in:
- ATP + L-Proline + holo-[peptidyl-carrier protein] <=> PPi + AMP + L-prolyl-[peptidyl-carrier protein] (rxn48700)
- 3'-L-prolyl-AMP + holo-[peptidyl-carrier protein] <=> AMP + L-prolyl-[peptidyl-carrier protein] (rxn54066)
- ATP + p-Aminophenylalanine + holo-[peptidyl-carrier protein] <=> PPi + AMP + 4-amino-L-phenylalanyl-[peptidyl-carrier protein] (rxn54661)
- cysteine-AMP + holo-[peptidyl-carrier protein] <=> AMP + H+ + L-cysteinyl-[peptidyl-carrier protein] (rxn55103)
- ATP + L-Cysteine + holo-[peptidyl-carrier protein] <=> PPi + AMP + L-cysteinyl-[peptidyl-carrier protein] (rxn55104)
- ATP + L-Threonine + holo-[peptidyl-carrier protein] <=> PPi + AMP + L-threonyl-[peptidyl-carrier protein] (rxn55106)
- L-threonyl-AMP + holo-[peptidyl-carrier protein] <=> AMP + L-threonyl-[peptidyl-carrier protein] (rxn55107)
- ATP + Glycine + holo-[peptidyl-carrier protein] <=> PPi + AMP + glycyl-[peptidyl-carrier protein] (rxn55108)
- glycyl-AMP + holo-[peptidyl-carrier protein] <=> AMP + H+ + glycyl-[peptidyl-carrier protein] (rxn55109)
- ATP + L-Serine + holo-[peptidyl-carrier protein] <=> PPi + AMP + L-seryl-[peptidyl-carrier protein] (rxn55110)
- (L-Seryl)adenylate + holo-[peptidyl-carrier protein] <=> AMP + L-seryl-[peptidyl-carrier protein] (rxn55111)
- ATP + L-Tryptophan + holo-[peptidyl-carrier protein] <=> PPi + AMP + L-tryptophyl-[peptidyl-carrier protein] (rxn55127)
- (L-tryptophanyl)adenylate + holo-[peptidyl-carrier protein] <=> AMP + L-tryptophyl-[peptidyl-carrier protein] (rxn55128)
- ATP + L-Alanine + holo-[peptidyl-carrier protein] <=> PPi + AMP + L-alanyl-[peptidyl-carrier protein] (rxn55129)
- (L-alanyl)adenylate + holo-[peptidyl-carrier protein] <=> AMP + H+ + L-alanyl-[peptidyl-carrier protein] (rxn55130)
- (L-glutamyl)adenylate + holo-[peptidyl-carrier protein] <=> AMP + H+ + L-glutamyl-[peptidyl-carrier protein] (rxn55258)
- ATP + L-Glutamate + holo-[peptidyl-carrier protein] <=> PPi + AMP + L-glutamyl-[peptidyl-carrier protein] (rxn55259)
- ATP + L-Arginine + holo-[peptidyl-carrier protein] <=> PPi + AMP + L-arginyl-[peptidyl-carrier protein] (rxn55267)
- (L-arginyl)adenylate + holo-[peptidyl-carrier protein] <=> AMP + H+ + L-arginyl-[peptidyl-carrier protein] (rxn55268)